Organism: Mus musculus

Receptors in cell-cell communication lists:
Rgma (Repulsive guidance molecule A): listed by Baccin 2020; most lists have ligand and receptor the other way round; membrane ligand; curators' verdict: correct; PMID 29259705
Rgmb (Repulsive guidance molecule B): listed by Baccin 2020; most lists have ligand and receptor the other way round; membrane ligand; curators' verdict: correct; PMID 23744777

Ligand: Neo1
Protein name: Neogenin